MNXR184962: Painter reaction

Reaction: selenite + 4 glutathione = selenodiglutathione + 3 H2O
Not balanced or not checked.

The same reaction in each source database:
- ModelSEED rxn43099 (Painter reaction): 4 GSH + 2 H+ + Selenite = 3 H2O + Selenodiglutathione
